Type: protein
Organism: Homo sapiens

Curated causal relations that act on it:
- EP300 (Histone acetyltransferase p300) up-regulates [this protein] by acetylation at Lys22 (HRFKNKGkDSTEMRR).
  Evidence (PMID 15342649; Homo sapiens): Ampk triggered the acetylation of importin alpha1 on lys(22), a process dependent on the acetylase activity of p300
- AMPK (complex: PRKAB2, PRKAG1, PRKAA2, PRKAA1, PRKAG3, PRKAG2, PRKAB1) up-regulates [this protein] by phosphorylation at Ser105 (QAARKLLsREKQPPI).
  Evidence (PMID 15342649; Homo sapiens): Ampk phosphorylated importin alpha1 on ser(105). Accordingly, expression of importin alpha1 proteins bearing k22r or s105a mutations failed to mediate the nuclear import of hur in intact cells. Our results point to importin alpha1 as a critical downstream target of ampk and key mediator of ampk-triggered hur nuclear import.
- PRKAA1 (5'-AMP-activated protein kinase catalytic subunit alpha-1) up-regulates [this protein] by phosphorylation at Ser105 (QAARKLLsREKQPPI); acting in AMPK.
  Evidence (PMID 15342649; Homo sapiens): Ampk phosphorylated importin alpha1 on ser(105). Accordingly, expression of importin alpha1 proteins bearing k22r or s105a mutations failed to mediate the nuclear import of hur in intact cells. Our results point to importin alpha1 as a critical downstream target of ampk and key mediator of ampk-triggered hur nuclear import.
- 6 (ORF6 protein, Severe acute respiratory syndrome coronavirus 2) down-regulates the activity of [this protein] by binding.
  Evidence (PMID 32979938; Homo sapiens): The results from Figure 1C suggest that ORF6 inhibits IFN-β production through IRF3 or a component downstream of IRF3. Thus, we examined the effect of ORF6 on IRF3 nuclear translocation. Upon poly(I:C) treatment, IRF3 translocated to the cell nucleus in the absence of ORF6, whereas the expression of ORF6 blocked its nuclear translocation (Figure 2D). Karyopherin α 1–6 (KPNA1–6) are importing factors for nuclear translocation of cargos, including IRF3, IRF7, and STAT1 (Chook and Blobel, 2001). Co-immunoprecipitation showed that ORF6 selectively interacted with [this protein], but not the other KPNAs (Figure 2E), suggesting that ORF6 inhibits IFN-β production by binding to [this protein] to block IRF3 nuclear translocation (Figure 2F).
- ORF6 down-regulates the activity of [this protein] by relocalization.
  Evidence (PMID 17596301; Chlorocebus aethiops): Taken together, these data support a direct interaction between [this protein] and ORF6 in the context of virus infection. SARS-CoV, but not SARSdeltaORF6, retains [this protein] at the ER/Golgi membrane.

Regulated entity: KPNA2
Identifier: P52292
Protein name: Importin subunit alpha-1